EC 2.1.2.13: UDP-4-amino-4-deoxy-L-arabinose formyltransferase (BRENDA)
Reaction: 10-formyltetrahydrofolate + UDP-4-amino-4-deoxy-beta-L-arabinopyranose = 5,6,7,8-tetrahydrofolate + UDP-4-deoxy-4-formamido-beta-L-arabinopyranose
Class: Transferases > Transferring one-carbon groups > Hydroxymethyl-, formyl- and related transferases
Synonyms: ArnA, ArnA formyltransferase, ArnAFT
KEGG pathways: Amino sugar and nucleotide sugar metabolism
MetaCyc pathways: polymyxin resistance

Gatzeva-Topalova, P.Z.; May, A.P.; Sousa, M.C. Crystal structure and mechanism of the Escherichia coli ArnA (PmrI) transformylase domain. An enzyme for lipid A modification with 4-amino-4-deoxy-L-arabinose and polymyxin resistance (2005), Biochemistry, 44, 5328-5338.
Organisms: Escherichia coli
Protein: arnA (P77398)
Natural substrates and products: 10-formyltetrahydrofolate + UDP-4-amino-4-deoxy-beta-L-arabinopyranose -> 5,6,7,8-tetrahydrofolate + UDP-4-deoxy-4-formamido-beta-L-arabinopyranose (ArnA is a key enzyme in the 4-amino-4-deoxy-L-arabinose-lipid A modification pathway. It is a bifunctional enzyme catalyzing the oxidative decarboxylation of UDP-glucuronic acid to the UDP-4''-ketopentose (UDP-beta-L-threo-pentapyranosyl-4''-ulose) and the N-10-formyltetrahydrofolate-dependent formylation of UDP-4-amino-4-deoxy-L-arabinose. The transformylase activity of the Escherichia coli ArnA is contained in its 300 N-terminal residues)
Substrates and products: 10-formyltetrahydrofolate + UDP-4-amino-4-deoxy-beta-L-arabinopyranose -> 5,6,7,8-tetrahydrofolate + UDP-4-deoxy-4-formamido-beta-L-arabinopyranose (ArnA is a key enzyme in the 4-amino-4-deoxy-L-arabinose-lipid A modification pathway. It is a bifunctional enzyme catalyzing the oxidative decarboxylation of UDP-glucuronic acid to the UDP-4''-ketopentose (UDP-beta-L-threo-pentapyranosyl-4''-ulose) and the N-10-formyltetrahydrofolate-dependent formylation of UDP-4-amino-4-deoxy-L-arabinose. The transformylase activity of the Escherichia coli ArnA is contained in its 300 N-terminal residues. A mechanism for the transformylation reaction is proposed, catalyzed by ArnA involving residues N102, H104, and D140)
Crystal structure: hanging drop vapor diffusion method, crystal structure of the ArnA transformylase domain is solved to 1.7 A resolution
Cloning: ArnA transformylase domain

Breazeale, S.D.; Ribeiro, A.A.; Raetz, C.R. Oxidative decarboxylation of UDP-glucuronic acid in extracts of polymyxin-resistant Escherichia coli. Origin of lipid a species modified with 4-amino-4-deoxy-L-arabinose (2001), J. Biol. Chem., 277, 2886-2896.
Organisms: Escherichia coli
Protein: arnA (P77398) (polymyxin-resistant mutant)
Natural substrates and products: 10-formyltetrahydrofolate + UDP-4-amino-4-deoxy-beta-L-arabinopyranose -> 5,6,7,8-tetrahydrofolate + UDP-4-deoxy-4-formamido-beta-L-arabinopyranose

Breazeale, S.D.; Ribeiro, A.A.; McClerren, A.L.; Raetz, C.R. A formyltransferase required for polymyxin resistance in Escherichia coli and the modification of lipid A with 4-Amino-4-deoxy-L-arabinose. Identification and function oF UDP-4-deoxy-4-formamido-L-arabinose (2005), J. Biol. Chem., 280, 14154-14167.
Organisms: Escherichia coli
Natural substrates and products: 10-formyltetrahydrofolate + UDP-4-amino-4-deoxy-beta-L-arabinopyranose -> 5,6,7,8-tetrahydrofolate + UDP-4-deoxy-4-formamido-beta-L-arabinopyranose (bi-functional enzyme, the oxidative decarboxylation of UDP-glucuronic acid is catalyzed by the 345-residue C-terminal domain of ArnA. The 304-residue N-terminal domain catalyzes the N-10-formyltetrahydrofolate-dependent formylation of the 4''-amine of UDP-4-amino-4-deoxy-L-arabinose, generating the sugar nucleotide, uridine 5'-diphospho-beta-(4-deoxy-4-formamido-L-arabinose). The two domains of ArnA are expressed independently as active proteins in Escherichia coli. Both are required for maintenance of polymyxin resistance and L-4-amino-4-deoxy-L-arabinose modification of lipid A. Only the formylated sugar nucleotide is converted in vitro to an undecaprenyl phosphate-linked form by the enzyme ArnC)
Substrates and products: 10-formyltetrahydrofolate + UDP-4-amino-4-deoxy-beta-L-arabinopyranose -> 5,6,7,8-tetrahydrofolate + UDP-4-deoxy-4-formamido-beta-L-arabinopyranose (ArnA is a bi-functional enzyme. The oxidative decarboxylation of UDP-glucuronic acid is catalyzed by the 345-residue C-terminal domain of ArnA. The 304-residue N-terminal domain catalyzes the N-10-formyltetrahydrofolate-dependent formylation of the 4''-amine of UDP-L-4-amino-4-deoxy-L-arabinose, generating the sugar nucleotide, uridine 5'-diphospho-beta-(4-deoxy-4-formamido-L-arabinose); product: the major isomer is the cis-formamido rotamer)
pH optimum: 7.5 (assay at)
Temperature optimum: 30 °C (assay at)
Cloning: overexpression of ArnA as a hexahistidine fusion protein, cloning and expression the separate domains in pET28b and pWSK29
Purification: recombinant
Names used: ArnA formyltransferase; ArnAFT (ArnA is a bifunctional enzyme, ArnAFT protein consists of the first 304 amino acids of ArnA, with Asn-305 converted to a stop codon)

Williams, G.J.; Breazeale, S.D.; Raetz. C.R.; Naismith. J.H. Structure and function of both domains of ArnA, a dual function decarboxylase and a formyltransferase, involved in 4-amino-4-deoxy-L-arabinose biosynthesis (2005), J. Biol. Chem., 280, 23000-23008.
Organisms: Escherichia coli
Protein: arnA (P77398)
Natural substrates and products: 10-formyltetrahydrofolate + UDP-4-amino-4-deoxy-beta-L-arabinopyranose -> 5,6,7,8-tetrahydrofolate + UDP-4-deoxy-4-formamido-beta-L-arabinopyranose (modification of the lipid A moiety of lipopolysaccharide by the addition of the sugar 4-amino-4-deoxy-L-arabinose is a strategy adopted by pathogenic Gram-negative bacteria to evade cationic antimicrobial peptides produced by the innate immune system. The bifunctional enzyme ArnA is required for 4-amino-4-deoxy-L-arabinose biosynthesis and catalyzes the NAD+-dependent oxidative decarboxylation of UDP-glucuronic acid to generate a UDP-4'-keto-pentose sugar and also catalyzes transfer of a formyl group from N-10-formyltetrahydrofolate to the 4'-amine of UDP-4-amino-4-deoxy-L-arabinose)
Substrates and products: 10-formyltetrahydrofolate + UDP-4-amino-4-deoxy-beta-L-arabinopyranose -> 5,6,7,8-tetrahydrofolate + UDP-4-deoxy-4-formamido-beta-L-arabinopyranose (modification of the lipid A moiety of lipopolysaccharide by the addition of the sugar 4-amino-4-deoxy-L-arabinose is a strategy adopted by pathogenic Gram-negative bacteria to evade cationic antimicrobial peptides produced by the innate immune system. The bifunctional enzyme ArnA is required for 4-amino-4-deoxy-L-arabinose biosynthesis and catalyzes the NAD+-dependent oxidative decarboxylation of UDP-glucuronic acid to generate a UDP-4'-keto-pentose sugar and also catalyzes transfer of a formyl group from N-10-formyltetrahydrofolate to the 4'-amine of UDP-4-amino-4-deoxy-L-arabinose. The active site of formyltransfer in ArnA includes the key catalytic residues Asn102, His104, and Asp140)
Cofactors: NAD+
Variants: E434Q (mutant is inactive, suggesting that chemical rather than steric properties of this residue are crucial in the decarboxylation reaction)
Crystal structure: crystallization of native and Se-Met decarboxylase protein. Good quality crystals are obtained with a precipitant solution of 3.2 M NaCl, 0.1 M Bistris, pH 5.2, using a drop containing 0.004 ml of protein and 0.004 ml of precipitant equilibrated against a reservoir of 0.1 ml of precipitant. Space group as P4(1)3(2), with cell dimensions a = b = c = 149.4 A, beta = gamma = 90°
Cloning: overexpression of native and selenomethionine decarboxylase and formyltransferase domains of ArnA
Application: medicine (modification of the lipid A moiety of lipopolysaccharide by the addition of the sugar 4-amino-4-deoxy-L-arabinose is a strategy adopted by pathogenic Gram-negative bacteria to evade cationic antimicrobial peptides produced by the innate immune system. L-Ara4N biosynthesis is therefore a potential anti-infective target)

Gatzeva-Topalova, P.Z.; May, A.P.; Sousa, M.C. Structure and mechanism of ArnA: conformational change implies ordered dehydrogenase mechanism in key enzyme for polymyxin resistance. (2005), Structure, 13, 929-942.
Organisms: Escherichia coli
Protein: arnA (P77398)
Crystal structure: hanging drop vapor diffusion method, crystal structure of the full-length bifunctional ArnA with UDP-glucuronic acid and ATP bound to the dehydrogenase domain. Binding of UDP-glucuronic acid triggers a 17 A conformational change in ArnA_DH that opens the NAD+ binding site while trapping UDP-glucuronic acid

Fischer, U.; Hertlein, S.; Grimm, C. The structure of apo ArnA features an unexpected central binding pocket and provides an explanation for enzymatic cooperativity (2015), Acta Crystallogr. Sect. D, 71, 687-696.
Organisms: Escherichia coli
Protein: arnA (P77398)
Crystal structure: structure of apo-ArnA and comparison with its ATP- and UDP-glucuronic acid-bound counterparts. In the crystal structure, a binding pocket at the centre of each ArnA trimer in its apo state pocket is occupied by a dithiothreitol molecule. Formation of the pocket is linked to a cascade of structural rearrangements that emerge from the NAD+-binding site. A small effector molecule is postulated that binds to the central pocket and modulates the catalytic properties of ArnA
Names used: ArnA

Han, S.H.; Kim, B.G.; Yoon, J.A.; Chong, Y.; Ahn, J.H. Synthesis of flavonoid O-pentosides by Escherichia coli through engineering of nucleotide sugar pathways and glycosyltransferase (2014), Appl. Environ. Microbiol., 80, 2754-2762.
Organisms: Escherichia coli
Protein: A0A140N587
Application: synthesis (engineering of Escherichia coli to ynthesize the plant-specific flavonoid O-pentosides quercetin 3-O-xyloside and quercetin 3-O-arabinoside. For UDP-xylose biosynthesis, genes UXS (UDP-xylose synthase) from Arabidopsis thaliana and ugd (UDP-glucose dehydrogenase) from E.scherichia coli, are overexpressed. The gene encoding ArnA, which competes with UXS for UDP-glucuronic acid, is deleted. For UDP-arabinose biosynthesis, UXE (UDP-xylose epimerase) i overexpressed. UDP-dependent glycosyltransferases are engineered to ensure specificity for UDP-xylose and UDP-arabinose. The srains thus obtained synthesize approximately 160 mg/liter of quercetin 3-O-xyloside and quercetin 3-O-arabinoside)
Names used: ArnA

Sonawane, K.; Parulekar, R.; Malkar, R.; Nimbalkar, P.; Barage, S.; Jadhav, D. Homology modeling and molecular docking studies of ArnA protein from Erwinia amylovora role in polymyxin antibiotic resistance (2015), J. Plant Biochem. Biotechnol., 24, 425-432 .
Organisms: Erwinia amylovora
Inhibitors (-): 5-formyl-5,6,7,8 tetrahydrofolate; 5-methyl-tetrahydrofolate; leucovorin
Names used: ArnA

Genthe, N.A.; Thoden, J.B.; Holden, H.M. Structure of the Escherichia coli ArnA N-formyltransferase domain in complex with N5-formyltetrahydrofolate and UDP-Ara4N (2016), Protein Sci., 25, 1555-1562 .
Organisms: Escherichia coli, Escherichia coli W3110
Protein: F4SGI5 [Escherichia coli, Escherichia coli W3110]
Natural substrates and products: 10-formyltetrahydrofolate + UDP-4-amino-4-deoxy-beta-L-arabinopyranose -> 5,6,7,8-tetrahydrofolate + UDP-4-deoxy-4-formamido-beta-L-arabinopyranose [Escherichia coli, Escherichia coli W3110]
Substrates and products: the bifunctional enzyme has N- and C-terminal domains catalyzing formylation and oxidative decarboxylation reactions, respectively [Escherichia coli, Escherichia coli W3110]
Function: metabolism (the enzyme is involved in the formation of 4-amino-4-deoxy-L-arabinose. The addition of this sugar to the lipid A moiety of the lipopolysaccharide of pathogenic Gram-negative bacteria allows these organisms to evade the cationic antimicrobial peptides of the host immune system) [Escherichia coli]
Subunits: hexamer (x-ray crystallography) [Escherichia coli]
Crystal structure: N-formyltransferase domain of the enzyme in complex with N5-formyltetrahydrofolate and UDP-4-amino-4-deoxy-beta-L-arabinopyranose, hanging drop vapor diffusion method, using 20-22% poly(ethyleneglycol) 5000, 50 mM MgCl2, 100 mM HEPES (pH 8.0) at 21°C [Escherichia coli]
Cloning: expressed in Escherichia coli Rosetta2(DE3) cells [Escherichia coli]
Purification: Ni-NTA resin column chromatography [Escherichia coli]
Names used: ArnA [Escherichia coli]; Pmrl [Escherichia coli]